Receptor: Grin1+Grin2a
Organism: Mus musculus

Ligands in cell-cell communication lists:
Slc17a6+Gls: listed by CellChatDB v2; Glutamate signalling; non-protein signaling; PMID 24155668, 31776169, 32594024
Slc17a6+Gls2: listed by CellChatDB v2; Glutamate signalling; non-protein signaling; PMID 24155668, 31776169, 32594024
Slc17a7+Gls: listed by CellChatDB v2; Glutamate signalling; non-protein signaling; PMID 24155668, 31776169, 32594024
Slc17a7+Gls2: listed by CellChatDB v2; Glutamate signalling; non-protein signaling; PMID 24155668, 31776169, 32594024
Slc17a8+Gls: listed by CellChatDB v2; Glutamate signalling; non-protein signaling; PMID 24155668, 31776169, 32594024
Slc17a8+Gls2: listed by CellChatDB v2; Glutamate signalling; non-protein signaling; PMID 24155668, 31776169, 32594024
Slc1a1+Gls: listed by CellChatDB v2; Glutamate signalling; non-protein signaling; PMID 24155668, 31776169, 32594024
Slc1a1+Gls2: listed by CellChatDB v2; Glutamate signalling; non-protein signaling; PMID 24155668, 31776169, 32594024
Slc1a2+Gls: listed by CellChatDB v2; Glutamate signalling; non-protein signaling; PMID 24155668, 31776169, 32594024
Slc1a2+Gls2: listed by CellChatDB v2; Glutamate signalling; non-protein signaling; PMID 24155668, 31776169, 32594024
Slc1a3+Gls: listed by CellChatDB v2; Glutamate signalling; non-protein signaling; PMID 24155668, 31776169, 32594024
Slc1a3+Gls2: listed by CellChatDB v2; Glutamate signalling; non-protein signaling; PMID 24155668, 31776169, 32594024
Slc1a6+Gls: listed by CellChatDB v2; Glutamate signalling; non-protein signaling; PMID 24155668, 31776169, 32594024
Slc1a6+Gls2: listed by CellChatDB v2; Glutamate signalling; non-protein signaling; PMID 24155668, 31776169, 32594024
Slc1a7+Gls: listed by CellChatDB v2; Glutamate signalling; non-protein signaling; PMID 24155668, 31776169, 32594024
Slc1a7+Gls2: listed by CellChatDB v2; Glutamate signalling; non-protein signaling; PMID 24155668, 31776169, 32594024